# Amicoumacin A
KEGG compound C22231

## Properties
- Formula: C20H29N3O7
- Exact mass: 423.2006
- Mol weight: 423.46

## Reactions
- ATP + Amicoumacin A <=> ADP + Amicoumacin A 2-phosphate (R12530, EC 2.7.1.230)
- Amicoumacin A 2-phosphate + H2O <=> Amicoumacin A + Orthophosphate (R12531, EC 3.1.3.107)

## Cross-references
- CAS: 56592-30-4
- PubChem: 405226422
- PDB-CCD: UAM[PDBj]
